Plasminogen-binding protein PgbB (gene PGBB, UniProt Q9ZKY5, HMDBP13502)

Organism: Helicobacter pylori J99
Specific function: Binds plasminogen, specifically, and in a concentration and lysine-dependent manner. Plasminogen is the precursor of plasmin, a serine protease that cleaves fibrin, fibronectin, laminin and vitronectin. Acquisition of plasminogen/plasmin could enable H.pylori to degrade host components (By similarity).
Domains: PGBA_C (PF15437)

Associated metabolites
Fibrin

Gene Ontology
Cellular component: cell surface

References
PMID 9923682